EC 3.2.1.B26: Sulfolobus solfataricus beta-glycosidase (BRENDA) (part 5 of 6)

Subunits:
- x * 56692, calculated from sequence; Saccharolobus solfataricus [Gloster 2004]
- x * 61000, SDS-PAGE; Saccharolobus solfataricus [Nguyen 2016]
- dimer (2 * 57000, SDS-PAGE); Saccharolobus solfataricus [Corbett 2001]
- homotetramer (4 * 56000); Saccharolobus solfataricus [Cobucci-Ponzano 2003]
- monomer (1 * 76000, gel filtration); Saccharolobus solfataricus [Cobucci-Ponzano 2010]
- monomer (x * 70000, SDS-PAGE); Saccharolobus solfataricus [Grogan 1991]
- tetramer; Saccharolobus solfataricus [D'Auria 1989, Bismuto 2004, D'Auria 1996c]
- tetramer (4 * 60000); Saccharolobus solfataricus [Aguilar 1997]
- tetramer (4 * 60000, SDS-PAGE); Saccharolobus solfataricus [D'Auria 1996a]
- tetramer (contains 17 tryptophanyl residues for each subunit. Molecular dynamic simulation studies performed on the multitryptophan subunit of the beta-glycosidase. The molecular dynamic trajectories obtained from the simulation provide information about the distances and mobility of solvent molecules and specific amino acid residues able to quench the tryptophanyl fluorescence in each tryptophan environment. From these data, the fluorescence lifetime for each tryptophan residue of Sbgly can be estimated using a modified Stern-Volmer expr. The results are in agreement with the emission decay of the enzyme experimentally detected); Saccharolobus solfataricus [Bismuto 2000]

Molecular weight:
- 220000 Da (glycerol gradient centrifugation); Saccharolobus solfataricus [Aguilar 1997]
- 240000 Da; Saccharolobus solfataricus [Cobucci-Ponzano 2003, D'Auria 1989, D'Auria 1996c]
- 240000 Da (gel filtration); Saccharolobus solfataricus [D'Auria 1996a, Aguilar 1997]
- 240000 Da (gel filtration, glycerol gradient centrifugation); Saccharolobus solfataricus [D'Auria 1996a]
- 56000 Da (4 * 56000); Saccharolobus solfataricus [Cobucci-Ponzano 2003]
- 56690 Da (quadrupole time-of-flight electrospray mass spectrometry); Saccharolobus solfataricus [Gloster 2004]
- 56692 Da (x * 56692, calculated from sequence); Saccharolobus solfataricus [Gloster 2004]
- 57000 Da (2 * 57000, SDS-PAGE); Saccharolobus solfataricus [Corbett 2001]
- 60000 Da (4 * 60000); Saccharolobus solfataricus [Aguilar 1997]
- 60000 Da (4 * 60000, SDS-PAGE); Saccharolobus solfataricus [D'Auria 1996a]
- 60000-65000 Da (gel filtration); Saccharolobus solfataricus [Grogan 1991]
- 70000 Da (x * 70000, SDS-PAGE); Saccharolobus solfataricus [Grogan 1991]
- 75910 Da (MALDI-TOF); Saccharolobus solfataricus [Cobucci-Ponzano 2010]
- 76000 Da (gel filtration); Saccharolobus solfataricus [Cobucci-Ponzano 2010]

pH optimum:
- 4.5-6.5 (at 65°C); Saccharolobus solfataricus [Pouwels 2000]
- 4.9 (assay at); Saccharolobus solfataricus [Grogan 1991]
- 5 (assay at); Saccharolobus solfataricus [Kaper 2002]
- 5-5.5 (at 75°C); Saccharolobus solfataricus [Pouwels 2000]
- 5-6 (soluble enzyme and immobilized enzymes); Saccharolobus solfataricus [Petzelbauer 2002b]
- 5.5; Saccharolobus solfataricus [Noh 2009]
- 5.5 (assay at); Saccharolobus solfataricus [Petzelbauer 1999]
- 6.5; Saccharolobus solfataricus [Moracci 1996, Gloster 2006, Hansson 2002b]
- 6.5 (assay at); Saccharolobus solfataricus [Cobucci-Ponzano 2002, Huneke 1999, Hansson 2002a, Febbraio 1997, Gloster 2004, Hancock 2005, Corbett 2001]
- 6.8 (assay at); Saccharolobus solfataricus [D'Auria 1999]
- 7; Saccharolobus solfataricus [D'Auria 1996a]
- 7 (assay at); Saccharolobus solfataricus [Bismuto 1997, Bismuto 1999]
- 7 (enzyme immobilized on chitosan activated with glutaraldehyde); Saccharolobus solfataricus [D'Auria 1996b]
- 7 (in 50 mM sodium phosphate buffer, substrate: 2-nitrophenyl beta-D-galactopyranoside); Saccharolobus solfataricus [D'Auria 1996a]
- 7 (in 50 mM sodium phosphate buffer, substrate: 2-nitrophenyl-beta-D-galactopyranoside); Saccharolobus solfataricus [D'Auria 1996a]
- 7-10 (the increase of pH from 7.0 to 10.0 causes a strong reduction of the catalytic activity of Sbgly that becomes very low at alkaline pH); Saccharolobus solfataricus [D'Auria 1997b]
- 7.5 (assay at); Saccharolobus solfataricus [Bismuto 2004]

pH range:
- activity dependence on pH at 65°C and 75°C on 5 mM 4-nitrophenyl beta-D-galactoside; Saccharolobus solfataricus [Pouwels 2000]
- 4-7 (pH 4.0: about 60% of maximal activity at 75°C, pH 7.0: about 50% of maximal activity at 75°C); Saccharolobus solfataricus [Pouwels 2000]
- 4.5-6.5 (pH 4.5: about 80% of maximal activity, pH 6.5: about 70% of maximal activity); Saccharolobus solfataricus [Noh 2009]
- 5.5 (assay at); Saccharolobus solfataricus [Cobucci-Ponzano 2010]
- 5.5-8.5 (pH 5.5: about 50% of maximal activity, pH 8.5: about 50% of maximal activity); Saccharolobus solfataricus [D'Auria 1996a]
- 5.7-8 (pH 5.6: about 45% of maximal activity, pH 8.0: about 55% of maximal activity); Saccharolobus solfataricus [Moracci 1996]
- 6-7.5 (pH 6.0: about 45% of maximal activity, pH 7.0: optimum, pH 7.5: less than 10% of maximal activity); Saccharolobus solfataricus [D'Auria 1996b]

Temperature optimum:
- 100 °C; Saccharolobus solfataricus [Hamon 1996]
- 125 °C; Saccharolobus solfataricus [D'Auria 1999]
- 37 °C (assay at); Saccharolobus solfataricus [Gloster 2004]
- 60 °C (assay at); Saccharolobus solfataricus [Huneke 1999]
- 65 °C (assay at); Saccharolobus solfataricus [Cobucci-Ponzano 2010, Moracci 1996, Cobucci-Ponzano 2002]
- 70 °C (assay at); Saccharolobus solfataricus [Kaper 2002]
- 75 °C (assay at); Saccharolobus solfataricus [D'Auria 1996b, Hansson 2002a, Febbraio 1997, Bismuto 2004, Bismuto 1997, Bismuto 1999]
- 77 °C (assay at); Saccharolobus solfataricus [Grogan 1991]
- 80 °C (assay at); Saccharolobus solfataricus [Petzelbauer 1999, Hancock 2005, Corbett 2001]
- 80 °C (steady increase in activity up to 80°C); Saccharolobus solfataricus [D'Auria 1996a]
- 85 °C (assay at); Saccharolobus solfataricus [Noh 2009]
- 90 °C; Saccharolobus solfataricus [Noh 2009]
- 95 °C; Saccharolobus solfataricus [Kaper 2002, D'Auria 1989]

Temperature range:
- 30-80 °C (enzyme immobilized on chitosan activated with glutaraldehyde shows an increase in the temperature range 30°C-80°C in 50 mM sodium phosphate buffer, pH 7.0); Saccharolobus solfataricus [D'Auria 1996b]
- 30-95 °C (barely active at 30°C, optimal activity over 95°C); Saccharolobus solfataricus [D'Auria 1996c]
- 70-80 °C (activity at 70°C is about 45% compared to the activity at 85°C. The temperatureactivity profiles of native and recombinant enzyme are almost indistinguishable using 2-nitrophenyl-beta-D-galactopyranoside); Saccharolobus solfataricus [Moracci 1995]
- 80-100 °C (80°C: 65% of maximal activity, 100°C: 60% of maximal activity); Saccharolobus solfataricus [Noh 2009]
- 80-120 °C (80°C: about 40% of maximal activity, 110°C: 85% of maximal activity, 120°C: about 25% of maximal activity); Saccharolobus solfataricus [Hamon 1996]
- 95-145 °C (95°C: about 45% of maximal activity, 145°C: about 50% of maximal activity); Saccharolobus solfataricus [D'Auria 1999]

pI:
- 4 (isoelectric focusing); Saccharolobus solfataricus [D'Auria 1996a]

pH stability:
- 10 (when the enzyme is exposed at pH 10 its structure is affected to various extents. The perturbation occurs independently on thee probes used and is detectableby fluorescence, CD spectra in the far- and near-UV regions and infrared spectroscopy); Saccharolobus solfataricus [D'Auria 1989]
- 3.4 (75°C, half-life is less than 5 min, irreversible aggregation); Saccharolobus solfataricus [Pouwels 2000]
- 6.5 (no denaturation occurrs in the temperature range of 30 to 100°C for both the native and recombinant enzyme); Saccharolobus solfataricus [Moracci 1995]

Thermal stability:
- an important role of the sequence segment present only in hyperthermophilic beta-glycosidases, in the thermal adaptation of archaea beta-glycosidases is hypothesized. The thermostabilization mechanism could occur as a consequence of numerous favorable ionic interactions of the 83124 sequence with the other part of protein matrix that becomes more rigid and less accessible to the insult of thermal-activated solvent molecules; Saccharolobus solfataricus [Bismuto 2003]
- inactivation is coupled to irreversible aggregation; Saccharolobus solfataricus [Pouwels 2000]
- protein contains 68 tryptophans, two distinct classes of tryptophanyl residues that differ in microenvironmental characteristics. The conformational dynamics of the two classes of tryptophanyl residues is affected differently by temperature, suggesting that the protein regions in which they are located give different contributions to enzyme properties, such as flexibility, stability and function; Saccharolobus solfataricus [Bismuto 1997]
- the conformational transitions of thermophilic beta-glycosidase from Sulfolobus solfataricus and the mechanism of its thermal and chemical activation are studied by electron paramagnetic resonance of nitroxide spin labels immobilized on the protein matrix; Saccharolobus solfataricus [Shames 2000]
- the fluorescence emission is characterized by a bimodal lifetime distribution, suggesting that the enzyme structure contains rigid and flexible regions, properly located in the macromolecule. The enzyme activity and thermostability appear to be related to the dynamic properties of these regions as evidenced by perturbation studies of the enzyme structure at alkaline pH and by addition of detergents such as SDS. The pH increase affects the protein dynamics with a remarkable loss of thermal stability and activity; these changes occur without any significant variation in the secondary structure as revealed by far-UV dichroic measurements. In the presence of 0.02% (w/v) SDS at alkaline pH, the enzymatic activity and thermostability are recovered. Under these conditions, the conformational dynamics appear to be similar to that evidenced at neutral pH. Further inreases in SDS concentration, at alkaline pH, render the activity and thermostability of beta-glycosidase similar to those observed in the absence of detergent; Saccharolobus solfataricus [D'Auria 1997b]
- the thermostability is affected by the nature and charge of the cations, reaching maximal effects for the case of Mg2+. Cations can cause a strong attenuation of the ion pair interactions E474K72 and D473R402, with consequent partial dissociation of the tetrameric structure; Saccharolobus solfataricus [Bismuto 2004]
- the thermostable enzyme is an interesting model system for the study of protein adaptation to high temperatures. The largest ion-pair network of the enzyme is located at the tetrameric interface of the molecule; Saccharolobus solfataricus [Cobucci-Ponzano 2002]
- thermostability is not affected by the presence of Mg2+; Saccharolobus solfataricus [Petzelbauer 1999]
- 100 °C (investigation of the activity and conformational dynamics above 100°C. The data indicate a strong correlation between enzyme activity and protein flexibility. In particular, the time-resolved fluorescence data point out that some regions of the protein structure are very sensitive to the temperature increases, gaining a high flexibility degree with temperature. On the other hand, it is also possible to identify local environments of the enzyme structure that still possess a relatively high rigidity at 125°C); Saccharolobus solfataricus [D'Auria 1999]
- 30-100 °C (pH 6.5, no denaturation occurrs in the temperature range of 30 to 100°C for both the native and recombinant enzyme); Saccharolobus solfataricus [Moracci 1995]
- 5 °C (after a storage greater than 40 h at atmospheric pressure, the residual activity decreases); Saccharolobus solfataricus [Hamon 1996]
- 60 °C (72 h, stable); Saccharolobus solfataricus [Huneke 1999]
- 60 °C (maintains a half-life of 91 h at 60°C and 2.5 kbar); Saccharolobus solfataricus [Hamon 1996]
- 70 °C (1.5 h, no residual activity); Saccharolobus solfataricus [Kaper 2002]
- 70 °C (half-life: 700 h); Saccharolobus solfataricus [Noh 2009]
- 70 °C (pH 5.5, immobilized enzyme, half-life: 10 days); Saccharolobus solfataricus [Petzelbauer 2002b]
- 70 °C (t1/2: 10 d); Saccharolobus solfataricus [Petzelbauer 1999]
- 75 °C (30 min, 90% residual activity); Saccharolobus solfataricus [Pouwels 2000]
- 75 °C (5 h, 17% loss of activity); Saccharolobus solfataricus [D'Auria 1996a]
- 75 °C (5 h, enzyme immobilized on chitosan activated with glutaraldehyde, 15% loss of activity); Saccharolobus solfataricus [D'Auria 1996b]
- 75 °C (90 min, 70% residual cell enzymatic activity in the aqueous phase); Saccharolobus solfataricus [Santin 1996]
- 75 °C (half-life: 100 h); Saccharolobus solfataricus [Noh 2009]
- 80 °C (half-life: 66 h); Saccharolobus solfataricus [Noh 2009]
- 80 °C (t1/2: about 5 d); Saccharolobus solfataricus [Petzelbauer 1999]
- 85 °C (5 h, 43% loss of activity); Saccharolobus solfataricus [D'Auria 1996a]
- 85 °C (5 h, enzyme immobilized on chitosan activated with glutaraldehyde, 25% loss of activity); Saccharolobus solfataricus [D'Auria 1996b]
- 85 °C (83% residual activity after 5 h); Saccharolobus solfataricus [D'Auria 1996a]
- 85 °C (denaturation temperature. The temperature-induced denaturation of this tetrameric enzyme is a complex and irreversible process, in which subunit dissociation is coupled with unfolding, while unfolded polypeptide chains tend to associate in a nonspecific manner); Saccharolobus solfataricus [D'Auria 1996c]
- 85 °C (half-life: 30 h); Saccharolobus solfataricus [Noh 2009]
- 85 °C (half-life: 48 h); Saccharolobus solfataricus [Cobucci-Ponzano 2003]
- 85 °C (k(inact): 0.0000061 (wild-type enzyme), 0.00012 (mutant enzyme R488A), 0.00029 (mutant enzyme H489A), 0.00001 (mutant enzyme delHis489)); Saccharolobus solfataricus [Cobucci-Ponzano 2002]
- 90 °C (half-life: 1.7 h); Saccharolobus solfataricus [Noh 2009]
- 90 °C (low concentrations of the SDS (up to 0.02%) induce slight changes in the enzyme secondary structure, whereas high concentrations cause the alpha-helix content to increase at high temperatures and prevent protein aggregation); Saccharolobus solfataricus [D'Auria 1997a]
- 90 °C (low concentrations of the detergent (up to 0.02%) induce slight changes in the enzyme secondary structure, whereas high concentrations cause the alpha-helix content to increase at high temperatures and prevent protein aggregation); Saccharolobus solfataricus [D'Auria 1997a]
- 90 °C (t1/2: 0.7 d); Saccharolobus solfataricus [Petzelbauer 1999]
- 92 °C (half-life: less than 3 min); Saccharolobus solfataricus [Kaper 2002]
- 97-98 °C (Tm-value for recombinant enzyme); Saccharolobus solfataricus [Febbraio 2003]
- 98-99 °C (Tm-value for native enzyme); Saccharolobus solfataricus [Febbraio 2003]

Stability:
- 18.2% of the enzyme is inactivated in the immobilisation process on lyophilised chitosan matrix; Saccharolobus solfataricus [Briante 2000]
- chaotropes (I-, ClO4-, NO3- and Cs+) have a strong destabilising effect on the protein by perturbing hydrophobic interactions; Saccharolobus solfataricus [Pouwels 2000]
- denaturing effect of NaCl and Na2SO4; Saccharolobus solfataricus [Pouwels 2000]
- half-life times of the enzyme in hydrolysis of lactose is carried out at 70°C in a continuous stirred-tank reactor coupled to a 10000 Da cross-flow ultrafiltration module (to recycle the enzyme) is approximately 5 to 7 days; Saccharolobus solfataricus [Petzelbauer 2002a]
- highly barostable enzyme; Saccharolobus solfataricus [Hamon 1996]
- in Escherichia coli; Saccharolobus solfataricus [Febbraio 2003]
- N-epsilon-methylated beta-glycosidase from Sulfolobus solfataricus is characterized by a higher resistance to aggregation and denaturation at physiological pH, in comparison with the unmethylated form recombinantly expressed; Saccharolobus solfataricus [Febbraio 2003]
- stable in the presence of detergents; Saccharolobus solfataricus [D'Auria 1989]
- the enzyme can be immobilized with little loss of enzyme activity and catalytic efficiency by covalent coupling of the proteins via the surface amino groups to insoluble carriers; Saccharolobus solfataricus [Petzelbauer 2002b]
- the stability of the bioreactor at the operative temperatures shows a t1/2 of 30 days at 70°C and a t1/2 of 56 days at 60°C; Saccharolobus solfataricus [Briante 2000]

Storage:
- -20°C, in 50 mM sodium phosphate buffer, pH 7.0, 50% glycerol, no appreciable loss of activity even after several months; Saccharolobus solfataricus [Moracci 1995]
- 4°C, enzyme immobilized on chitosan activated with glutaraldehyde, stable for 2 months, 20% loss of activity after 4 months; Saccharolobus solfataricus [D'Auria 1996b]

Organic solvents:
- guanidine-HCl (guanidine-induced denaturation is reversible when the protein concentration is lower than 0.01 mg/ml. In the range 2-4 M guanidine-HCl, there is an equilibrium among tetrameric, dimeric, and monomeric species. These findings indicate that the guanidine-induced denaturation is not a two-state transition with concomitant unfolding and dissociation of the four subunits. A mechanism involving a dimeric intermediate species is proposed and is able to fit the experimental fluorescence intensity transition profiles, allowing the estimation of the total denaturation Gibbs energy change at 25°C and pH 6.5); Saccharolobus solfataricus [Catanzano 1998]

Crystal structure:
- structures, at approximately 2 A resolution, of the enzyme in complex with both covalently (derived from 2-fluoro-glycosides) and noncovalently (hydroximolactam) bound inhibitors; Saccharolobus solfataricus [Gloster 2004]
- the crystal structure is determined using multiple isomorphous replacement assisted by solvent flattening, histogram equalisation and non-crystallographic symmetry averaging, and refined at 2.6 A resolution. the enzyme crystallises as a tetramer with 222 point group symmetry, one dyad of which is crystallographic, with a dimer in the asymmetric unit. Analysis of the structure reveals two features which differ significantly from mesophile proteins: (1) an unusually large proportion of surface ion-pairs involved in networks that cross-link sequentially separate structures on the protein surface, and (2) an unusually large number of solvent molecules buried in hydrophilic cavities between sequentially separate structures in the protein core. These factors suggest a model for hyperthermostability via resilience rather than rigidity; Saccharolobus solfataricus [Aguilar 1997]

Cloning:
- cloned and expressed in Saccharomyces cerevisiae; Saccharolobus solfataricus [Morana 1995]
- expressed in Escherichia coli; Saccharolobus solfataricus [Cobucci-Ponzano 2010, Febbraio 1997, Choi 2018]
- expressed in Escherichia coli Rosetta BL21(DE3)pLyS cells; Saccharolobus solfataricus [Nguyen 2016]
- expressed in Escherichia coli strain ER2566; Saccharolobus solfataricus [Shin 2017]
- expressed in Saccharomyces cerevisiae; Saccharolobus solfataricus [D'Auria 1996a, D'Auria 1996b]
- expression in Escherichia coli; Saccharolobus solfataricus [Haseltine 1999a, Bismuto 2003, Shames 2000, Moracci 1995, Kaper 2002, Febbraio 1997, Catanzano 1998, Noh 2009, Reuter 1999, Haseltine 1999b, D'Auria 1996c, Febbraio 2003]
- expression in Escherichia coli BL21; Saccharolobus solfataricus [Petzelbauer 1999]
- expression in Saccharomyces cerevisiae; Saccharolobus solfataricus [D'Auria 1996a]
- mutant S101C is expressed in Escherichia coli; Saccharolobus solfataricus [Lozinsky 2002]
- overexpressed in Escherichia coli; Saccharolobus solfataricus [Petzelbauer 2000]
- wild-type and mutated sequences are expressed in Escherichia coli with a His7-tag to allow one-step chromatographic purification; Saccharolobus solfataricus [Hancock 2005]
- wild-type enzyme and mutant enzymes E432C and W433C are expressed in Escherichia coli with a His7-tag to allow one-step chromatographic purification; Saccharolobus solfataricus [Hancock 2005]
- wild-type, mutant E432C, mutant W433C and mutant M439C enzymes are expressed in Escherichia coli as recombinant proteins containing an N-terminal His6-tag; Saccharolobus solfataricus [Corbett 2001]

References:
[D'Auria 1996a] D'Auria, S.; Morana, A.; Febbraio, F.; Vaccaro, C.; De Rosa, M.; Nucci, R. Functional and structural properties of the homogeneous beta-glycosidase from the extreme thermoacidophilic archaeon Sulfolobus solfataricus expressed in Saccharomyces cerevisiae (1996), Protein Expr. Purif., 7, 299-308.
[Cobucci-Ponzano 2010] Cobucci-Ponzano, B.; Aurilia, V.; Riccio, G.; Henrissat, B.; Coutinho, P.M.; Strazzulli, A.; Padula, A.; Corsaro, M.M.; Pieretti, G.; Pocsfalvi, G.; Fiume, I.; Cannio, R.; Rossi, M.; Moracci, M. A new archaeal beta-glycosidase from Sulfolobus solfataricus: seeding a novel retaining beta-glycan-specific glycoside hydrolase family along with the human non-lysosomal glucosylceramidase GBA2 (2010), J. Biol. Chem., 285, 20691-20703.
[D'Auria 1997a] D'Auria, S.; Barone, R.; Rossi, M.; Nucci, R.; Barone, G.; Fessas, D.; Bertoli, E.; Tanfani, F. Effects of temperature and SDS on the structure of beta-glycosidase from the thermophilic archaeon Sulfolobus solfataricus (1997), Biochem. J., 323, 833-840.
[D'Auria 1999] D'Auria, S.; Nucci, R.; Rossi, M.; Gryczynski, I.; Gryczynski, Z.; Lakowicz, J.R. The beta-glycosidase from the hyperthermophilic archaeon Sulfolobus solfataricus: enzyme activity and conformational dynamics at temperatures above 100 degrees C (1999), Biophys. Chem., 81, 23-31.
[Haseltine 1999a] Haseltine, C.; Montalvo-Rodriguez, R.; Carl, A.; Bini, E.; Blum, P. Extragenic pleiotropic mutations that repress glycosyl hydrolase expression in the hyperthermophilic archaeon Sulfolobus solfataricus (1999), Genetics, 152, 1353-1361.
[Aguilar 1997] Aguilar, C.F. Sanderson, I.; Moracci, M.; Ciaramella, M.; Nucci, R.; Rossi, M.; Pearl, L.H.: Crystal structure of the beta-glycosidase from the hyperthermophilic archeon Sulfolobus solfataricus: resilience as a key factor in thermostability (1997), J. Mol. Biol., 271, 789-802.
[Moracci 1996] Moracci, M.; Capalbo, L.; Ciaramella, M.; Rossi, M. Identification of two glutamic acid residues essential for catalysis in the beta-glycosidase from the thermoacidophilic archaeon Sulfolobus solfataricus (1996), Protein Eng., 9, 1191-1195.
[D'Auria 1997b] D'Auria, S.; Rossi, M.; Nucci, R.; Irace, G.; Bismuto, E. Perturbation of conformational dynamics, enzymatic activity, and thermostability of beta-glycosidase from archaeon Sulfolobus solfataricus by pH and sodium dodecyl sulfate detergent (1997), Proteins, 27, 71-79.
[Cobucci-Ponzano 2002] Cobucci-Ponzano, B.; Moracci, M.; Lauro, B.; Ciaramella, M.; DAvino, R.; Rossi, M. Ionic network at the C-terminus of the beta-glycosidase from the hyperthermophilic archaeon Sulfolobus solfataricus: Functional role in the quaternary structure thermal stabilization (2002), Proteins, 48, 98-106.
[Bismuto 2003] Bismuto, E.; Febbraio, F.; Limongelli, S.; Briante, R.; Nucci, R. Dynamic fluorescence studies of β-glycosidase mutants from Sulfolobus solfataricus: Effects of single mutations on protein thermostability (2003), Proteins, 51, 10-20.
[Grogan 1991] Grogan, D.W. Evidence that beta-galactosidase of Sulfolobus solfataricus is only one of several activities of a thermostable beta-D-glycosidase (1991), Appl. Environ. Microbiol., 57, 1644-1649.
[Shames 2000] Shames, A.I.; Nucci, R.; D'Auria, S.; Febbraio, F.; Vaccaro, C.; Lozinsky, E.; Rossi, M.; Likhtenshtein, G.I. EPR spin labeling study of conformational transitions of beta-glycosidase from the hyperthermophilic archaeon Sulfolobus solfataricus expressed in Escherichia coli (2000), Appl. Magn. Reson., 18, 515-526.
[Cobucci-Ponzano 2003] Cobucci-Ponzano, B., Perugino, G., Trincone, A., Mazzone, M., Di Lauro, B., Giordano, A., Rossi, M., Moracci, M. Applications in biocatalysis of glycosyl hydrolases from the hyperthermophilic archaeon Sulfolobus solfataricus (2003), Biocatal. Biotransform., 21, 215-221.
[Moracci 1995] Moracci, M.; Nucci, R.; Febbraio, F.; Vaccaro, C.; Vespa, N.; La Cara, F.; Rossi, M. Expression and extensive characterization of a beta-glycosidase from the extreme thermoacidophilic archaeon Sulfolobus solfataricus in Escherichia coli: authenticity of the recombinant enzyme (1995), Enzyme Microb. Technol., 17, 992-997.
[Pouwels 2000] Pouwels, J.; Moracci, M.; Cobucci-Ponzano, B.; Perugino, G.; van der Oost, J.; Kaper, T.; Lebbink, J.H.; de Vos, W.M.; Ciaramella, M.; Rossi, M. Activity and stability of hyperthermophilic enzymes: a comparative study on two archaeal beta-glycosidases (2000), Extremophiles, 4, 157-164.
[D'Auria 1996b] D'Auria, S.; Pellino, F.; La Cara, F.; Barone, R.; Rossi, M.; Nucci, R. Immobilization on chitosan of a thermophilic beta-glycosidase expressed in Saccharomyces cerevisiae (1996), Appl. Biochem. Biotechnol., 61, 157-166.
[Huneke 1999] Huneke, F.-U.; Nucci, R.; Cowan, D. Effect of water miscible organic solvents on kinetics of a thermostable beta-glycosidase (1999), Biocatal. Biotransform., 17, 251-267.
[Hansson 2002a] Hansson, T.; Adlercreutz, P. Enzymatic synthesis of hexyl glycosides from lactose at low water activity and high temperature using hyperthermostable beta-glycosidases (2002), Biocatal. Biotransform., 20, 167-178.
[Kaper 2002] Kaper, T.; Brouns, S.J.; Geerling, A.C.; De Vos, W.M.; Van der Oost, J. DNA family shuffling of hyperthermostable beta-glycosidases (2002), Biochem. J., 368, 461-470.
[Febbraio 1997] Febbraio, F.; Barone, R.; D'Auria, S.; Rossi, M.; Nucci, R.; Piccialli, G.; De Napoli, L.; Orru, S.; Pucci, P. Identification of the active site nucleophile in the thermostable beta-glycosidase from the archaeon Sulfolobus solfataricus expressed in Escherichia coli (1997), Biochemistry, 36, 3068-3075.
[Catanzano 1998] Catanzano, F.; Graziano, G.; De Paola, B.; Barone, G.; D'Auria, S.; Rossi, M.; Nucci, R. Guanidine-induced denaturation of beta-glycosidase from Sulfolobus solfataricus expressed in Escherichia coli (1998), Biochemistry, 37, 14484-14490.
[Gloster 2004] Gloster, T.M.; Roberts, S.; Ducros, V.M.; Perugino, G.; Rossi, M.; Hoos, R.; Moracci, M.; Vasella, A.; Davies, G.J. Structural studies of the beta-glycosidase from Sulfolobus solfataricus in complex with covalently and noncovalently bound inhibitors (2004), Biochemistry, 43, 6101-6109.
[Gloster 2006] Gloster, T.M.; Roberts, S.; Perugino, G.; Rossi, M.; Moracci, M.; Panday, N.; Terinek, M.; Vasella, A.; Davies, G.J. Structural, kinetic, and thermodynamic analysis of glucoimidazole-derived glycosidase inhibitors (2006), Biochemistry, 45, 11879-11884.
[Hamon 1996] Hamon, V.; Dallet, S.; Legoy, M.D. The pressure-dependence of two beta-glucosidases with respect to their thermostability (1996), Biochim. Biophys. Acta, 1294, 195-203.
[D'Auria 1989] D'Auria, S.; Moracci, M.; Febbraio, F.; Tanfani, F.; Nucci, R.; Rossi, M. Structure-function studies on beta-glycosidase from Sulfolobus solfataricus. Molecular bases of thermostability (1989), Biochimie, 80, 949-957.
[Noh 2009] Noh, K.H.; Son, J.W.; Kim, H.J., Oh, D.K. Ginsenoside compound K production from ginseng root extract by a thermostable beta-glycosidase from Sulfolobus solfataricus (2009), Biosci. Biotechnol. Biochem., 73, 316-321.
[Morana 1995] Morana, A.; Moracci, M.; Ottombrino, A.; Ciaramella, M.; Rossi, M.; De Rosa, M. Industrial-scale production and rapid purification of an archaeal beta-glycosidase expressed in Saccharomyces cerevisiae (1995), Biotechnol. Appl. Biochem., 22, 261-268.
[Santin 1996] Santin, M.; Rosso, F.; Sada, A.; Peluso, G.; Improta, R.; Trincone, A. Enzymatic synthesis of 2-beta-D-galactopyranosyloxy ethyl methacrylate (GalEMA) by the thermophilic archeon Sulfolobus solfataricus (1996), Biotechnol. Bioeng., 49, 217-222.
[Petzelbauer 1999] Petzelbauer, I.; Nidetzky, B.; Haltrich, D.; Kulbe, K.D. Development of an ultra-high-temperature process for the enzymatic hydrolysis of lactose. I. The properties of two thermostable beta-glycosidases (1999), Biotechnol. Bioeng., 64, 322-332.
[Petzelbauer 2000] Petzelbauer, I.; Zeleny, R.; Reiter, A.; Kulbe, K.D.; Nidetzky, B. Development of an ultra-high-temperature process for the enzymatic hydrolysis of lactose: II. Oligosaccharide formation by two thermostable beta-glycosidases (2000), Biotechnol. Bioeng., 69, 140-149.
[Petzelbauer 2002a] Petzelbauer, I.; Splechtna, B.; Nidetzky, B. Development of an ultrahigh-temperature process for the enzymatic hydrolysis of lactose. III. Utilization of two thermostable beta-glycosidases in a continuous ultrafiltration membrane reactor and galacto-oligosaccharide formation under steady-state conditions (2002), Biotechnol. Bioeng., 77, 394-404.
[Petzelbauer 2002b] Petzelbauer, I.; Kuhn, B.; Splechtna, B.; Kulbe, K.D.; Nidetzky, B. Development of an ultrahigh-temperature process for the enzymatic hydrolysis of lactose. IV. Immobilization of two thermostable beta-glycosidases and optimization of a packed-bed reactor for lactose conversion (2002), Biotechnol. Bioeng., 77, 619-631.
[Hansson 2002b] Hansson, T.; Adlercreutz, P. The temperature influences the ratio of glucosidase and galactosidase activities of beta-glycosidases (2002), Biotechnol. Lett., 24, 1465-1471.
[Hancock 2005] Hancock, S.M.; Corbett, K.; Fordham-Skelton, A.P.; Gatehouse, J.A.; Davis, B.G. Developing promiscuous glycosidases for glycoside synthesis: residues W433 and E432 in Sulfolobus solfataricus beta-glycosidase are important glucoside- and galactoside-specificity determinants (2005), Chembiochem, 6, 866-875.
[Reuter 1999] Reuter, S.; Rusborg Nygaard, A.; Zimmermann, W. beta-Galactooligosaccharide synthesis with beta-galactosidases from Sulfolobus solfataricus, Aspergillus oryzae, and Escherichia coli (1999), Enzyme Microb. Technol., 25, 509-516.
[Bismuto 2004] Bismuto, E.; Nucci, R.; Febbraio, F.; Tanfani, F.; Gentile, F.; Briante, R.; Scire, A.; Bertoli, E.; Amodeo, P. Effects induced by mono- and divalent cations on protein regions responsible for thermal adaptation in beta-glycosidase from Sulfolobus solfataricus (2004), Eur. Biophys. J., 33, 38-49.
[Bismuto 1997] Bismuto, E.; Irace, G.; D'Auria, S.; Rossi, M.; Nucci, R. Multitryptophan-fluorescence-emission decay of beta-glycosidase from the extremely thermophilic archaeon Sulfolobus solfataricus (1997), Eur. J. Biochem., 244, 53-58.
[Corbett 2001] Corbett, K.; Fordham-Skelton, A.P.; Gatehouse, J.A.; Davis, B.G. Tailoring the substrate specificity of the beta-glycosidase from the thermophilic archaeon Sulfolobus solfataricus (2001), FEBS Lett., 509, 355-360.
[Haseltine 1999b] Haseltine, C.; Montalvo-Rodriguez, R.; Bini, E.; Carl, A.; Blum, P. Coordinate transcriptional control in the hyperthermophilic archaeon Sulfolobus solfataricus (1999), J. Bacteriol., 181, 3920-3927.
[D'Auria 1996c] D'Auria, S.; Rossi, M.; Barone, G.; Catanzano, F.; Del Vecchio, P.; Graziano, G.; Nucci, R. Temperature-induced denaturation of beta-glycosidase from the archaeon Sulfolobus solfataricus (1996), J. Biochem., 120, 292-300.
[Febbraio 2003] Febbraio, F.; Andolfo, A.; Tanfani, F.; Briante, R.; Gentile, F.; Formisano, S.; Vaccaro, C.; Scire, A.; Bertoli, E.; Pucci, P.; Nucci, R. Thermal stability and aggregation of Sulfolobus solfataricus beta-glycosidase are dependent upon the N-epsilon-methylation of specific lysyl residues: critical role of in vivo post-translational modifications (2003), J. Biol. Chem., 279, 10185-10194.
[Briante 2000] Briante, R.; La Cara, F.; Febbraio, F.; Barone, R.; Piccialli, G.; Carolla, R.; Mainolfi, P.; De Napoli, L.; Patumi, M.; Fontanazza, G.; Nucci, R. Hydrolysis of oleuropein by recombinant beta-glycosidase from hyperthermophilic archaeon Sulfolobus solfataricus immobilised on chitosan matrix (2000), J. Biotechnol., 77, 275-286.
[Lozinsky 2002] Lozinsky, E.; Febbraio, F.; Shames, A.I.; Likhtenshtein, G.I.; Bismuto, E.; Nucci, R. Heterogeneity in the structural dynamics of Sulfolobus solfataricus beta-glycosidase revealed by electron paramagnetic resonance and frequency domain fluorometry (2002), Protein Sci., 11, 2535-2544.
[Bismuto 2000] Bismuto, E.; Martelli, P.L.; Casadio, R.; Irace, G. Tryptophanyl fluorescence lifetime distribution of hyperthermophilic beta-glycosidase from molecular dynamics simulation: a comparison with the experimental data (2000), Protein Sci., 9, 1730-1742.
[Bismuto 1999] Bismuto, E.; Nucci, R.; Rossi, M.; Irace, G. Structural and dynamic aspects of beta-glycosidase from mesophilic and thermophilic bacteria by multitryptophanyl emission decay studies (1999), Proteins, 35, 163-172.
[Shin 2017] Shin, K.C.; Choi, H.Y.; Seo, M.J.; Oh, D.K. Improved conversion of ginsenoside Rb to compound K by semi-rational design of Sulfolobus solfataricus beta-glycosidase (2017), AMB Express, 7, 186 .
[Nguyen 2016] Nguyen, T.T.; Kim, S.B.; Kim, N.M.; Kang, C.; Chung, B.; Park, J.S.; Kim, D. Production of steviol from steviol glucosides using beta-glycosidase from Sulfolobus solfataricus (2016), Enzyme Microb. Technol., 93-94, 157-165 .
[Choi 2018] Choi, J.H.; Shin, K.C.; Oh, D.K. An L213A variant of beta-glycosidase from Sulfolobus solfataricus with increased alpha-L-arabinofuranosidase activity converts ginsenoside Rc to compound K (2018), PLoS ONE, 13, e0191018 .